GINS3 (GINS complex subunit 3 (Psf3 homolog))
Signalling relations curated in SPIKE. Organism: Homo sapiens.

- Member of: RECQ4-MCM (complex)